Network: TCDD to Ahr signaling pathway
KEGG network element N01365, Homo sapiens
Type: Env factor

[Definition]
TCDD -> (AHR+ARNT) => (CYP1A1,CYP1B1,GST)

[Steps]
1) TCDD (2, 3, 7, 8-Tetrachlorodibenzodioxin) activates (AHR+ARNT).
2) (AHR+ARNT) induces expression of (CYP1A1,CYP1B1,GST) ((CYP1A1, CYP1B1, (GSTO2, GSTA5, GSTA1, GSTA2, GSTA3, GSTA4, GSTM1, GSTM2, GSTM3, GSTM4, GSTM5, GSTP1, GSTT1, GSTT2, MGST1, MGST2, MGST3, GSTT2B, GSTO1))).

[Perturbants]
  C07557 (TCDD)  2,3,7,8-Tetrachlorodibenzodioxin

[Genes]
  AHR; aryl hydrocarbon receptor (GeneID 196)
  ARNT; aryl hydrocarbon receptor nuclear translocator (GeneID 405)
  CYP1A1; cytochrome P450 family 1 subfamily A member 1 (GeneID 1543)
  CYP1B1; cytochrome P450 family 1 subfamily B member 1 (GeneID 1545)
  GSTO2; glutathione S-transferase omega 2 (GeneID 119391)
  GSTA5; glutathione S-transferase alpha 5 (GeneID 221357)
  GSTA1; glutathione S-transferase alpha 1 (GeneID 2938)
  GSTA2; glutathione S-transferase alpha 2 (GeneID 2939)
  GSTA3; glutathione S-transferase alpha 3 (GeneID 2940)
  GSTA4; glutathione S-transferase alpha 4 (GeneID 2941)
  GSTM1; glutathione S-transferase mu 1 (GeneID 2944)
  GSTM2; glutathione S-transferase mu 2 (GeneID 2946)
  GSTM3; glutathione S-transferase mu 3 (GeneID 2947)
  GSTM4; glutathione S-transferase mu 4 (GeneID 2948)
  GSTM5; glutathione S-transferase mu 5 (GeneID 2949)
  GSTP1; glutathione S-transferase pi 1 (GeneID 2950)
  GSTT1; glutathione S-transferase theta 1 (GeneID 2952)
  GSTT2; glutathione S-transferase theta 2 (gene/pseudogene) (GeneID 2953)
  MGST1; microsomal glutathione S-transferase 1 (GeneID 4257)
  MGST2; microsomal glutathione S-transferase 2 (GeneID 4258)
  MGST3; microsomal glutathione S-transferase 3 (GeneID 4259)
  GSTT2B; glutathione S-transferase theta 2B (GeneID 653689)
  GSTO1; glutathione S-transferase omega 1 (GeneID 9446)

[Network maps]
  Nuclear receptor signaling (cancer) (nt06227)

[Pathways]
  Chemical carcinogenesis - receptor activation (hsa05207)

[Diseases]
  Hepatocellular carcinoma (H00048)
  Non-small cell lung cancer (H00014)

[References]
  Mandal PK. Dioxin: a review of its environmental effects and its aryl hydrocarbon receptor biology. J Comp Physiol B 175:221-30 (2005) PMID:15900503
  Luch A. Nature and nurture - lessons from chemical carcinogenesis. Nat Rev Cancer 5:113-25 (2005) PMID:15660110
  Hidaka T et al. Aryl Hydrocarbon Receptor Modulates Carcinogenesis and Maintenance of Skin Cancers. Front Med (Lausanne) 6:194 (2019) PMID:31552251
  Mimura J and Fujii-Kuriyama Y. Functional role of AhR in the expression of toxic effects by TCDD. Biochim Biophys Acta 1619:263-8 (2003) PMID:12573486
